Protein: Pick1 (protein interacting with PRKCA 1)
Species: Rattus norvegicus
Database: PhosphoSitePlus regulatory sites
Protein type: Adaptor/scaffold; Cell development/differentiation; Ligand, receptor tyrosine kinase
UniProt: Q9EP80

Modified sites with a known effect (1):
- T82 phosphorylation: GRSIKGKtKVEVAKM | domain PDZ | function: molecular association, regulation | protein binding: GluR2 (disrupted) | note: disrupts GluR2 clustering | PMID 20403402
